Reaction: H2O + L-Lauroylcarnitine <-> L-Carnitine + Dodecanoate (SABIO-RK)
MetaNetX Reaction: MNXR129495

Rattus norvegicus: acylcarnitine hydrolase (EC 3.1.1.28). Source: Specificity of two different purified acylcarnitine hydrolases from rat liver, their identity with other carboxylesterases, and their possible function (PMID 4026306).
  L-Lauroylcarnitine + H2O => L-Carnitine + Dodecanoate; tissue liver; rate law Michaelis-Menten; pH 8, 37 °C; Vmax 0.0006233 mol s^-1 g^-1, Km(L-Lauroylcarnitine) 0.00095 M, concentration(L-Lauroylcarnitine) 4e-05 to 0.0005 M
  L-Lauroylcarnitine + H2O => L-Carnitine + Dodecanoate; tissue liver; rate law Michaelis-Menten; pH 8, 37 °C; Vmax 1.667e-06 mol s^-1 g^-1, concentration(L-Lauroylcarnitine) 4e-05 to 0.0002 M, Km(L-Lauroylcarnitine) 5.2e-05 M